Caption: Diagram of phosphatidyl-inositol 3-kinase/serine-threonine kinase pathway. Receptor tyrosine kinase activates phosphatidyl-inositol 3-kinase catalytic subunit p110 and regulatory subunit p85 that converts phosphatidylinositol 4,5-bisphosphate to phosphatidylinositol 3,4,5-trisphosphate and causes serine-threonine kinase membrane recruitment and activation, and hence regulating transcription in the cell nucleusRTK – receptor tyrosine kinase, PTEN – phosphatase and tensin homologue encoded on chromosome 10, PIP2 – phosphatidylinositol 4,5-bisphosphate, PIP3 – phosphatidylinositol 3,4,5-trisphosphate, PDK1 – 3-phosphoinositide-dependent kinase-1, PP2A – protein phosphatase 2, PH – pleckstrin homology domain, AKT – serine-threonine kinase, T308 –threonine 308 phosphorylation site at the AKT kinase catalytic domain, S473 – serine 473 phosphorylation site at the AKT kinase regulatory domain, PO4 – phosphate group, VEGF – vascular endothelial growth factor, p85 – regulatory domain of phosphatidyl-inositol 3-kinase, p110 – catalytic domain of phosphatidyl-inositol 3-kinase, PTEN – phosphatase and tensin homologue protein acts as a phosphatase to dephosphorylate, PIP3 – this dephosphorylation results in inhibition of the AKT signalling pathway.
Paper: Prognostic value of the PIK3CA, AKT, and PTEN mutations in oral squamous cell carcinoma: literature review. Anna Starzyńska, et al. Arch Med Sci. 2021;17(1):207-217. PMC7811327, F1
Pathway figure: Diagram of phosphatidyl-inositol 3-kinase/serine-threonine kinase pathway
